MNXR202451: reaction in the MetaNetX namespace

Reaction: diphosphate (MNXM11) + (8S)-annullatin J (MNXM1379428) = dimethylallyl diphosphate (MNXM132) + (8S)-annullatin E (MNXM1379427)
Mass and charge balanced.
Compounds:
- diphosphate (MNXM11; chebi:33019), HO7P2, charge -3, SMILES [H]OP(=O)([O-])OP(=O)([O-])[O-]
- (8S)-annullatin J (MNXM1379428; chebi:195222), C17H26O3, charge 0, SMILES CCCC[C@H](O)C1=CC=C(CC=C(C)C)C(O)=C1CO
- dimethylallyl diphosphate (MNXM132; chebi:57623), C5H9O7P2, charge -3, SMILES CC(C)=CCOP(=O)([O-])OP(=O)([O-])[O-]
- (8S)-annullatin E (MNXM1379427; chebi:195221), C12H18O3, charge 0, SMILES CCCC[C@H](O)C1=CC=CC(O)=C1CO

The same reaction in each source database:
- Rhea 76423: (8S)-annullatin E + dimethylallyl diphosphate = (8S)-annullatin J + diphosphate
